Automatic matches of the figure's words to Homo sapiens gene names (unchecked): GPX4, OMP, DHODH

Caption: Cellular defense mechanisms against ferroptosis. This figure illustrates the major antioxidant systems that protect cells from ferroptosis by limiting lipid peroxidation: GPX4–GSH System: Glutathione peroxidase 4 (GPX4) is the only enzyme capable of reducing harmful phospholipid hydroperoxides (PLOOH) to non-toxic phospholipid alcohols (PLOH). Its activity depends on glutathione (GSH), synthesized from glutamate, glycine, and cysteine. Cysteine is imported via the system xc⁻ (composed of SLC7A11/xCT and SLC3A2/CD98) or generated through the transsulfuration pathway. GPX4 exists in mitochondrial, cytoplasmic, and nuclear isoforms, each contributing to ferroptosis resistance in different compartments. CoQH₂ Systems: In GPX4-deficient conditions, cells rely on FSP1/ubiquinone (non-mitochondrial) and DHODH/CoQH₂ (mitochondrial) systems. FSP1 reduces ubiquinone (CoQ) to ubiquinol (CoQH₂) using N-myristoylation and NAD(P)H, acting as a potent lipid antioxidant. It also functions as a vitamin K reductase. DHODH, located on the outer surface of the mitochondrial inner membrane, catalyzes the oxidation of dihydroorotate (DHO) to orotate (OA), concomitantly reducing CoQ to CoQH₂, thereby inhibiting mitochondrial lipid peroxidation. GCH1–BH4 System: GTP cyclohydrolase-1 (GCH1) catalyzes the rate-limiting step in tetrahydrobiopterin (BH4) synthesis. BH4 acts as a cofactor for neurotransmitter synthesis (e.g., dopamine, melatonin) and also scavenges lipid radicals. It inhibits ferroptosis by promoting lipid remodeling and nitric oxide synthase uncoupling. Membrane Repair Mechanism: Lipid peroxidation leads to plasma membrane rupture. The ESCRT-III complex is recruited by Ca²⁺ influx through nanopores and facilitates membrane repair. Studies show that CHMP subunits of ESCRT-III accumulate in ferroptosis-induced cells, and their depletion increases ferroptotic sensitivity
Paper: Ferroptosis as a therapeutic target in cancer: mechanisms, immune interactions, and emerging strategies. Bufu Tang, et al. Mol Cancer. 2026;25(NA). PMC13195957, F3
Pathway figure: Cellular defense mechanisms against ferroptosis
